MNXR184739: reaction in the MetaNetX namespace

Reaction: a tRNA precursor with a 5' extension and a short 3' extension = H2O
Not balanced or not checked.
Compounds:
- a tRNA precursor with a 5' extension and a short 3' extension (MNXM6226; metacycM:CPD0-2352)
- H2O (WATER; mnx:WATER), H2O, charge 0, SMILES [H]O[H]

The same reaction in each source database:
- ModelSEED rxn42660: H2O = CPD0-2352
